# EVC2
Organism: Homo sapiens
Protein name: Limbin

Ligands in cell-cell communication lists:
1. EFNB1 (Ephrin-B1): listed by Cellinker (via LIANA), NicheNet v2